# C1b-C1y:*-O2x:C1y+C8y-C1y+C8y; O1a-O2x:*-C1y:C1b-C1x
KEGG reaction class RC03087 (atom-type changes at the reaction centre, the different atoms and the matched atoms)

Substrate-product pairs
  (-)-Lariciresinol / (-)-Pinoresinol
  (+)-Pinoresinol / Lariciresinol

Reactions
  (-)-Lariciresinol + NADP+ <=> (-)-Pinoresinol + NADPH + H+ (R10227)
  Lariciresinol + NADP+ <=> (+)-Pinoresinol + NADPH + H+ (R10225)

Pathways
  Biosynthesis of various plant secondary metabolites (rn00999)
  Metabolic pathways (rn01100)
  Biosynthesis of secondary metabolites (rn01110)

Orthologs
  pinoresinol/lariciresinol reductase [EC:1.23.1.1 1.23.1.2 1.23.1.3 1.23.1.4] (K21568)
